SDHD
Type: protein
Organism: Homo sapiens
Identifier: O14521
Protein name: Succinate dehydrogenase [ubiquinone] cytochrome b small subunit, mitochondrial

Curated causal relations that act on it:
STOML2 (Stomatin-like protein 2, mitochondrial) up-regulates the activity of SDHD (indirect).
  Evidence (PMID 20359165; Homo sapiens): We found that SLP-2hi cells had significantly higher activities of NADH dehydrogenase and succinate dehydrogenase (P < 0.05), complexes I and II of the electron transport chain.